Glycolysis in Methanothermus fervidus (strain ATCC 43054 / DSM 2088 / JCM 10308 / V24 S)

Class: Carbohydrate degradation

Sub-pathway: D-glyceraldehyde 3-phosphate from glycerone phosphate
Step 1 of 1: Triosephosphate isomerase, gene tpiA (Mfer_0157), UniProt Q9UWN5, EC 5.3.1.1
  D-glyceraldehyde 3-phosphate = dihydroxyacetone phosphate [RHEA:18585]
  Location: Cytoplasm
  Function: Involved in the gluconeogenesis. Catalyzes stereospecifically the conversion of dihydroxyacetone phosphate (DHAP) to D-glyceraldehyde-3-phosphate (G3P).
  Evidence for the pathway: by sequence model

Sub-pathway: pyruvate from D-glyceraldehyde 3-phosphate
Step 2 of 5: Phosphoglycerate kinase, gene pgk (Mfer_0156), UniProt P20971, EC 2.7.2.3
  (2R)-3-phosphoglycerate + ATP = (2R)-3-phospho-glyceroyl phosphate + ADP [RHEA:14801]
  Location: Cytoplasm
